A lipid-related gene of Saccharomyces cerevisiae S288c (LIPID MAPS Proteome Database).

Function: Involved in the organization of the outer spore wall layers and especially in the assembly of the chitosan layer. {ECO:0000269 PubMed:12432101, ECO:0000269 PubMed:15590821, ECO:0000269 PubMed:9504908}.
Subcellular Location: Membrane {ECO:0000305}; Single-pass membrane protein {ECO:0000305}.
Subcellular Location: Membrane ; Single-pass membrane protein .
GO function: transferase activity, transferring acyl groups (ISS)
GO process: ascospore wall assembly (IMP); phospholipid biosynthetic process (ISS)
GO component: integral component of membrane (IEA)
Domains: Phospholipid/glycerol acyltransferase

This is MUM3, Mum3p (Saccharomyces cerevisiae S288c).